Complex: Collagen type XII trimer
Organism: Homo sapiens
Complex Portal accession: CPX-1753
Also called: Type XII collagen
Assembly: Homotrimer.

Triple-helices consisting of about 1000 amino acids per chain forming a coiled coil structure. Each polypeptide forms a left-handed helix in which every third residue, glycine, comes into the centre of the superhelix. This is a fibril-associated collagen with interrupted triple helices (FACIT) that associate to form a structure that interacts with type I collagen-containing fibrils. The molecules contain three functional regions, the COL1 domain could be associated with the surface of the fibrils, and the COL2 and NC3 domains may be localized in the perifibrillar matrix.

Properties: Triple-helices consisting of about 1000 amino acids per chain forming a coiled coil structure. Each polypeptide forms a left-handed helix in which every third residue, glycine, comes into the centre of the superhelix.

Gene Ontology: extracellular matrix structural constituent conferring tensile strength (GO:0030020); collagen type XII trimer (GO:0005595)

Components:
- COL12A1 (Collagen alpha-1(XII) chain, UniProt Q99715), 3 copies

Evidence: biological system reconstruction evidence based on inference from background scientific knowledge used in manual assertion (ECO:0005547)
References: PMID 1916105, PMID 17876790